N-Acyl-L-amino acid
KEGG compound C02850

Properties
  Formula: C3H3NO3R2

Reactions
  N-Acyl-L-amino acid + H2O <=> Carboxylate + L-Amino acid (R01263, EC 3.5.1.14)

Comment
  Generic compound in reaction hierarchy

Cross-references
  PubChem: 5788
  ChEBI: 48927
